MNXR112819: R09391

Reaction: H(+) + (3S)-3-isopropenyl-6-oxoheptanoate = (4S,7S)-7-hydroxy-4-isopropenyl-7-methyloxepan-2-one
Mass and charge balanced.
Compounds:
- H(+) (MNXM1; mnx:PROTON), H, charge 1, SMILES [H+]
- (3S)-3-isopropenyl-6-oxoheptanoate (MNXM4178; chebi:211), C10H15O3, charge -1, SMILES C=C(C)[C@@H](CCC(C)=O)CC(=O)[O-]
- (4S,7S)-7-hydroxy-4-isopropenyl-7-methyloxepan-2-one (MNXM6520; chebi:138596), C10H16O3, charge 0, SMILES C=C(C)[C@H]1CC[C@@](C)(O)OC(=O)C1
EC numbers: 1.14.13.105 (monocyclic monoterpene ketone monooxygenase)

The same reaction in each source database:
- KEGG R09391: (4S)-7-Hydroxy-4-isopropenyl-7-methyl-2-oxo-oxepanone <=> (3S)-3-Isopropenyl-6-oxoheptanoate
- MetaCyc RXN-9418: (4S)-7-hydroxy-4-isoprenyl-7-methyl-2-oxo-oxepanone => H+ + (3S)-3-isopropenyl-6-oxoheptanoate
- Rhea 54876: (4S,7S)-7-hydroxy-4-isopropenyl-7-methyloxepan-2-one = (3S)-3-isopropenyl-6-oxoheptanoate + H(+)
- ModelSEED rxn16228 (R09391): (4S)-7-Hydroxy-4-isopropenyl-7-methyl-2-oxo-oxepanone = H+ + (3S)-3-Isopropenyl-6-oxoheptanoate
